MNXR187476: reaction in the MetaNetX namespace

Reaction: S-ubiquitinyl-UAP-E1-L-cysteine (MNXM1091381) = S-ubi-N-term-specific-UCP-E2-L-cysteine (MNXM1091411)
Mass and charge balanced.
Compounds:
- S-ubiquitinyl-UAP-E1-L-cysteine (MNXM1091381; seedM:cpd36307), C5H9N2O2S*3, charge 2, SMILES [*][NH2+]CC(=O)SC[C@H]([NH2+][*])C([*])=O
- S-ubi-N-term-specific-UCP-E2-L-cysteine (MNXM1091411; seedM:cpd36549), C5H9N2O2S*3, charge 2, SMILES [*][NH2+]CC(=O)SC[C@H]([NH2+][*])C([*])=O

The same reaction in each source database:
- ModelSEED rxn47498: S-ubiquitinyl-UAP-E1-L-cysteine = S-ubi-N-term-specific-UCP-E2-L-cysteine
